KPNA2
Organism: Homo sapiens
Identifier: P52292
Protein name: Importin subunit alpha-1

Regulation collected from pathway and interaction resources:
- PRKAA1 (5'-AMP-activated protein kinase catalytic subunit alpha-1) activates KPNA2 [PhosphoSite, SIGNOR, iPTMnet, phosphoELM; PMID 15342649, 17919121, 27303922]
- RAN (GTP-binding nuclear protein Ran) activates KPNA2 [Cui2007, HINT, Wang; PMID 11024021, 35271311, 9428644]
- CDK1 (Cyclin-dependent kinase 1) acts on KPNA2 [PhosphoSite; PMID 31434716, 33526712]
- CHEK2 (Serine/threonine-protein kinase Chk2) acts on KPNA2 [HPRD, IntAct, Lit-BM-17, PhosphoPoint, SPIKE; PMID 12909615, 23178491]
- E2F3 (Transcription factor E2F3) activates KPNA2 [ACSN, SPIKE; PMID 15574595, 18319725]
- E2F4 (Transcription factor E2F4) activates KPNA2 [ACSN, SPIKE; PMID 15574595, 18319725]
- EP300 (Histone acetyltransferase p300) activates KPNA2 [HPRD, HPRD-phos, SIGNOR; PMID 10801418, 15342649]
- SGK1 (Serine/threonine-protein kinase Sgk1) acts on KPNA2 [HPRD, Lit-BM-17, PhosphoPoint, SPIKE; PMID 12631736, 16189514]
- CSNK1A1 (Casein kinase I isoform alpha) acts on KPNA2 [HPRD, PhosphoPoint; PMID 12062430]
- ITK (Tyrosine-protein kinase ITK/TSK) acts on KPNA2 [HPRD, PhosphoPoint; PMID 11581171]
- PRKAA1+PRKAA2+PRKAB1+PRKAB2+PRKAG1+PRKAG2+PRKAG3 complex activates KPNA2 [SIGNOR; PMID 15342649]
- PRKAG2 (5'-AMP-activated protein kinase subunit gamma-2) acts on KPNA2 [SIGNOR; PMID 15342649]
- PRKD3 (Serine/threonine-protein kinase D3) acts on KPNA2 [HPRD, PhosphoPoint; PMID 16380377]
- RANBP2 (E3 SUMO-protein ligase RanBP2) activates KPNA2 [HINT, Wang; PMID 33961781]
- Signalling regulators without a cited paper, each acts on KPNA2: CHEK1 [HPRD, PhosphoSite, iPTMnet]
- Signalling regulators without a cited paper, each activates KPNA2: RANBP1, RANGAP1 [Wang]
- AR (Androgen receptor) regulates transcription of KPNA2 [HTRIdb; PMID 20610535]
- KLF2 (Krueppel-like factor 2) induces transcription of KPNA2 [ExTRI, NTNU.Curated; PMID 21664354]
- KLF4 (Krueppel-like factor 4) induces transcription of KPNA2 [ExTRI, NTNU.Curated; PMID 21664354]
- YBX1 (Y-box-binding protein 1) represses transcription of KPNA2 [ARACNe-GTEx, TRRUST, DoRothEA confidence A; PMID 20596676]
- hsa-miR-26b-5p targets the mRNA of KPNA2 [miRTarBase; PMID 26204489, 27078844, 32512858]
- Phosphorylation at Thr9 by CDK1 [PhosphoSite]
- Acetylation at Lys22 by EP300 [HPRD, SIGNOR; PMID 10801418, 15342649]
- Phosphorylation at Ser54 by CHEK1 [HPRD, PhosphoSite]
- Phosphorylation at Ser62 by CDK1 [PhosphoSite]
- Phosphorylation at Ser105 by PRKAA1 [PhosphoSite, SIGNOR, phosphoELM; PMID 15342649]; PRKAG2 [SIGNOR; PMID 15342649]; PRKAG1 [SIGNOR; PMID 15342649]; PRKAG3 [SIGNOR; PMID 15342649]; PRKAB1 [SIGNOR; PMID 15342649]; PRKAB2 [SIGNOR; PMID 15342649]; PRKAA2 [SIGNOR; PMID 15342649]
- Binding partners, no direction known: ARL4A [HPRD, Lit-BM-17; PMID 10980193]; BRCA1 [HINT, HPRD, Lit-BM-17, SPIKE; PMID 8955125, 9497340, 25184681, 17145710]; CREBBP [BioGRID, HPRD; PMID 10801418, 16969114]; EPB41 [HPRD, SPIKE; PMID 10359596, 16189514]; H1-0 [HPRD, SPIKE; PMID 10228156, 16189514]; JUN [HINT, InnateDB, IntAct, Lit-BM-17; PMID 25609649, 21988832]; KPNA2 [HINT, HPRD; PMID 10980193, 8955125, 9497340]; KPNB1 [DIP, HINT, HPRD, IntAct, Lit-BM-17, SPIKE, Wang; PMID 10353244, 10523667, 11024021, 11283257, 17596301, 20701745, 26496610, 33961781, 35271311, 9323134, 15383276, 8617226]; MAGEH1 [HPRD, SPIKE; PMID 15383276, 16713569]; MLH1 [HuRI, IntAct; PMID 25416956, 29892012, 31515488, 32296183]; NFKBIB [CancerCellMap, HPRD, NetPath, SPIKE, Wang; PMID 14743216, 17145710]; NMNAT1 [HuRI, IntAct; PMID 25416956, 31515488, 32296183]; NUP153 [HINT, HPRD; PMID 26496610, 33961781, 35271311, 9275187]; NUP50 [HINT, HPRD, HuRI, IntAct; PMID 12176322, 33961781, 35271311, 25416956, 32296183]; PLAG1 [HPRD, Lit-BM-17; PMID 11882654]; PTMA [HPRD, SPIKE; PMID 11310559, 16713569]; RAG1 [BioGRID, HINT, HPRD, Lit-BM-17; PMID 8016130, 8777717]; RECQL [HPRD, Lit-BM-17, SPIKE; PMID 9168958]; RELA [BioGRID, HINT, HPRD, Lit-BM-17, SPIKE; PMID 12504098, 21988832, 16713569]; RELB [CancerCellMap, HPRD, NetPath, SPIKE, Wang; PMID 14743216, 17145710]; SART3 [HINT, Lit-BM-17; PMID 27060135, 33961781, 21988832]; SLC2A2 [HPRD, Lit-BM-17; PMID 11988093]; TP53 [HPRD, SPIKE; PMID 10930427, 16713569]

Intercellular roles and location: intracellular
SIGNOR pathways: SARS-CoV INFLAMMATORY RESPONSE
NetPath pathways: Tumor necrosis factor (TNF) alpha